An enzyme

Reaction
- (S)-beta-bisabolene = (S)-beta-macrocarpene

Reactions in KEGG
- (S)-beta-Bisabolene <=> (S)-beta-Macrocarpene (R09625)

Substrates
- (S)-beta-bisabolene

Products
- (S)-beta-macrocarpene

Pathways
- Sesquiterpenoid and triterpenoid biosynthesis (map00909)

Name of this enzyme: (S)-beta-macrocarpene synthase
EC 5.5.1.17
Class: Isomerases > Intramolecular lyases > Intramolecular lyases (only sub-subclass identified to date)
Systematic name: (S)-beta-macrocarpene lyase (ring-opening)
Also called: TPS6; TPS11; (S)-beta-macrocarpene lyase (decyclizing)

Comment
- The synthesis of (S)-beta-macrocarpene from (2E,6E)-farnesyl diphosphate proceeds in two steps. The first step is the cyclization to (S)-beta-bisabolene (cf. EC 4.2.3.55, (S)-beta-bisabolene synthase). The second step is the isomerization to (S)-beta-macrocarpene.

Orthologs
- (S)-beta-macrocarpene synthase (TPS6_11, K15797)

History
- EC 5.5.1.17 created 2011

References
- Kollner TG et al. Protonation of a neutral (S)-beta-bisabolene intermediate is involved in (S)-beta-macrocarpene formation by the maize sesquiterpene synthases TPS6 and TPS11. J Biol Chem 283:20779-88 (2008) PMID:18524777
